Olfr855 (MGI:MGI:3030689)
GO-CAM causal activity model. Organism: Mus musculus.

Annotated activities:
- Or7g35 acts causally upstream of or within G protein-coupled receptor signaling pathway [sequence alignment: PMID 14611657]
- Or7g35 acts causally upstream of or within sensory perception of smell [sequence alignment: PMID 14611657]
- Or7g35 has olfactory receptor activity [sequence alignment: PMID 14611657]
Other statements:
- Or7g35 (located in membrane) [sequence alignment: PMID 14611657]